N(omega)-(ADP-D-ribosyl)-L-arginyl-[protein] (cpd42826) in ModelSEED biochemistry

Formed in:
- NAD + L-Arginyl-protein <=> H+ + Nicotinamide + N(omega)-(ADP-D-ribosyl)-L-arginyl-[protein] (rxn49261)
Consumed in:
- H2O + N(omega)-(ADP-D-ribosyl)-L-arginyl-[protein] <=> ADPribose + L-Arginyl-protein (rxn48937)